2-Oxo-5-guanidinopentanoate (cpd02364) in ModelSEED biochemistry

formula C6H11N3O3, charge 0, mass 173.0; SMILES NC(=[NH2+])NCCCC(=O)C(=O)[O-]; InChIKey ARBHXJXXVVHMET-UHFFFAOYSA-N

Synonyms: 2-Oxo-5-guanidino-pentanoate; 2-Oxoarginine; 2-keto-5-guanidinovalerate; 2-ketoarginine; 2-oxo-5-guanidino-pentanoate; 2-oxoarginine; 5-Guanidino-2-oxo-pentanoate; 5-Guanidino-2-oxopentanoate

KEGG C03771; MetaCyc CPD-824; ChEBI 58489; BiGG 5g2oxpt

Formed in:
- H2O + O2 + D-Arginine => NH3 + H2O2 + 2-Oxo-5-guanidinopentanoate (rxn02091, EC 1.4.3.3)
- D-Arginine + 2-Oxo acid <=> 2-Oxo-5-guanidinopentanoate + D-Amino acid (rxn06281, EC 2.6.1.21)
- Pyruvate + L-Arginine <=> L-Alanine + 2-Oxo-5-guanidinopentanoate (rxn11731, EC 2.6.1.84)
- H2O + D-Arginine + Acceptor <=> NH3 + 2-Oxo-5-guanidinopentanoate + Donor-H2 (rxn24307, EC 1.4.99.-, 1.4.99.6)
- 2-Oxoglutarate + L-Arginine <=> L-Glutamate + 2-Oxo-5-guanidinopentanoate (rxn24308)
- H2O + O2 + L-Arginine => NH3 + H2O2 + 2-Oxo-5-guanidinopentanoate (rxn27715, EC 1.4.3.2, 1.4.3.25)
- H2O + L-Arginine + NAD-P-OR-NOP <=> NH3 + H+ + 2-Oxo-5-guanidinopentanoate + NADH-P-OR-NOP (rxn47494, EC 1.4.1.25)
- L-Arginine + Deaminated-Amine-Donors <=> H+ + 2-Oxo-5-guanidinopentanoate + Aminated-Amine-Donors (rxn47729)
- H2O + D-Arginine + Sulfur-Acceptors <=> NH3 + 2 H+ + 2-Oxo-5-guanidinopentanoate + Donor-H2 (rxn51752)
- H2O + NAD + L-Arginine <=> NADH + NH3 + H+ + 2-Oxo-5-guanidinopentanoate (rxn52479)
- H2O + NADP + L-Arginine <=> NADPH + NH3 + H+ + 2-Oxo-5-guanidinopentanoate (rxn52480)
- H2O + L-Arginine + a plastoquinone <=> NH3 + 2-Oxo-5-guanidinopentanoate + a plastoquinol (rxn53403)
Consumed in:
- H+ + 2-Oxo-5-guanidinopentanoate => CO2 + 4-Guanidinobutanal (rxn02274, EC 4.1.1.-, 4.1.1.75)
- H2O + 2-Oxo-5-guanidinopentanoate => Urea + 2-Oxo-5-aminovalerate (rxn02327)
- S-Adenosyl-L-methionine + 2-Oxo-5-guanidinopentanoate <=> S-Adenosyl-homocysteine + H+ + 5-Guanidino-3-methyl-2-oxopentanoate (rxn16779, EC 2.1.1.243)
- NH3 + 2-Oxo-5-guanidinopentanoate + NADH-P-OR-NOP <=> L-Arginine + NAD-P-OR-NOP (rxn21476, EC 1.4.1.-)
- NH3 + 2-Oxo-5-guanidinopentanoate => H2O + 5-carbamimidamido-2-iminopentanoate (rxn42187)